Target family: Mitochondrial uncoupling proteins
Class: transporter

Members:
1. Uncoupling protein 1: UCP1 (uncoupling protein 1)
2. Uncoupling protein 2: UCP2 (uncoupling protein 2)
3. Uncoupling protein 3: UCP3 (uncoupling protein 3)
4. Uncoupling protein 4: SLC25A27 (solute carrier family 25 member 27)
5. Uncoupling protein 5: SLC25A14 (solute carrier family 25 member 14)
6. Uncoupling protein 6: SLC25A30 (solute carrier family 25 member 30)